Reaction: H(+) (MNXM1) + (1R,4R)-camphor (MNXM732948) + O2 (MNXM735438) + NADPH (MNXM738702) = NADP(+) (MNXM5) + (+)-6-exo-hydroxycamphor (MNXM741765) + H2O (WATER)
Mass and charge balanced.
Compounds:
- H(+) (MNXM1; mnx:PROTON), H, charge 1, SMILES [H+]
- (1R,4R)-camphor (MNXM732948; chebi:15396), C10H16O, charge 0, SMILES CC1(C)[C@@H]2CC[C@@]1(C)C(=O)C2
- O2 (MNXM735438; chebi:15379), O2, charge 0, SMILES O=O
- NADPH (MNXM738702; chebi:57783), C21H26N7O17P3, charge -4, SMILES NC(=O)C1=CN([C@@H]2O[C@H](COP(=O)([O-])OP(=O)([O-])OC[C@H]3O[C@@H](N4C=NC5=C4N=CN=C5N)[C@H](OP(=O)([O-])[O-])[C@@H]3O)[C@@H](O)[C@H]2O)C=CC1
- NADP(+) (MNXM5; chebi:58349), C21H25N7O17P3, charge -3, SMILES NC(=O)C1=CC=C[N+]([C@@H]2O[C@H](COP(=O)([O-])OP(=O)([O-])OC[C@H]3O[C@@H](N4C=NC5=C4N=CN=C5N)[C@H](OP(=O)([O-])[O-])[C@@H]3O)[C@@H](O)[C@H]2O)=C1
- (+)-6-exo-hydroxycamphor (MNXM741765; chebi:64786), C10H16O2, charge 0, SMILES CC1(C)[C@H]2CC(=O)[C@]1(C)[C@@H](O)C2
- H2O (WATER; mnx:WATER), H2O, charge 0, SMILES [H]O[H]

The same reaction in each source database:
- KEGG: (+)-Camphor + NADPH + H+ + Oxygen <=> (+)-6-exo-Hydroxycamphor + NADP+ + H2O
- MetaCyc: (R)-camphor + NADPH + H+ + dioxygen => (+)-6-exo-hydroxycamphor + NADP+ + H2O
- Rhea: (1R,4R)-camphor + NADPH + O2 + H(+) = (+)-6-exo-hydroxycamphor + NADP(+) + H2O
- ModelSEED: NADPH + O2 + H+ + D-Camphor = H2O + NADP + (+)-6-exo-hydroxycamphor
- ModelSEED: NADPH + O2 + H+ + D-Camphor = H2O + NADP + (+)-6-exo-Hydroxycamphor

Names: (+)-camphor,NADPH:oxygen oxidoreductase (6-exo-hydroxylating); (+)-camphor 6-exo-hydroxylase; RXN-13324.c; RXN-13324.v
EC numbers: 1.14.13.-; 1.14.13.161 ((+)-camphor 6-exo-hydroxylase)
Source identifiers: KEGG R10045, MetaCyc RXN-13324, Rhea 33043, ModelSEED rxn23582, ModelSEED rxn23583, ModelSEED rxn39981
MetaNetX MNXR113430
